MNXR179942: Bc27

Reaction: C00590_biomass (MNXM496875) = (E)-coniferol (MNXM880)
Not balanced or not checked.
Compounds:
- C00590_biomass (MNXM496875; seedM:cpd29895)
- (E)-coniferol (MNXM880; chebi:17745), C10H12O3, charge 0, SMILES COC1=CC(/C=C/CO)=CC=C1O

The same reaction in each source database:
- ModelSEED rxn31627 (Bc27): Coniferol = C00590_biomass
